Organism: Homo sapiens
Source: CollecTRI2 (part 3 of 7)
Regulator class: DNA-binding transcription factor
Content: signed links from curated resources and from text mining of abstracts (ExTRI2); counts in brackets are statements of an increase or a decrease

Activated targets, continued:
- HSPA9: ExTRI2 (2 up, 0 down); PMID 20375080, 22706169
- HSPB6: ExTRI2; PMID 32133213
- HSPB8: ExTRI2 (2 up, 0 down); PMID 18418217, 27075172, 22302993
- HSPD1: ExTRI2 (7 up, 0 down); PMID 19945465, 37997993, 34998273, 34453119, 33428903, 27460076
- HSPE1: ExTRI2; PMID 33428903
- HSPG2 (heparan sulfate proteoglycan 2): ExTRI2 (2 up, 0 down); PMID 24700612, 27603157
- HTR1A: ExTRI2; PMID 12770951, 14651944
- HTRA1: ExTRI2 (2 up, 0 down); PMID 23982886, 36903482
- HTT: ExTRI2; PMID 22399227, 25938884, 35965414
- IAPP: ExTRI2 (4 up, 0 down); PMID 21589925, 21116608, 33934404
- ICAM1: ExTRI2 (804 up, 23 down); PMID 18613029, 35597525, 31293985, 19439196, 11483407, 21718796, 19818349, 17131377 and 730 more
- ICAM3: ExTRI2; PMID 16792588, 19410630
- ICOS: ExTRI2; PMID 21768353, 20224552, 20520640
- ICOSLG: ExTRI2 (5 up, 0 down); PMID 33051240, 10549624, 15864782, 21768353, 34185422
- ID1: ExTRI2 (5 up, 0 down); PMID 30090333, 37085918, 15064751, 29287202, 20682794
- ID2: ExTRI2; PMID 23341364
- IDH2 (isocitrate dehydrogenase (NADP(+)) 2): ExTRI2; PMID 36574188
- IDO1: ExTRI2 (46 up, 5 down); PMID 19693771, 35174623, 17483297, 25063873, 28077028, 32606966, 24696473, 25003339 and 32 more
- IDO2: ExTRI2; PMID 31151139
- IER3: ExTRI2 (10 up, 1 down); PMID 11244505, 12360408, 12586626, 27063893, 11934837, 14592999, 12356731, 9781666 and 8 more
- IER3IP1: ExTRI2; PMID 19885854
- IFI27: ExTRI2 (4 up, 3 down); PMID 36232317, 22856547, 36283853, 17565690
- IFIH1: ExTRI2 (2 up, 0 down); PMID 30341420, 35891444
- IFIT1: ExTRI2 (2 up, 0 down); PMID 25889446, 15767394
- IFIT1B: ExTRI2; PMID 34495694
- IFIT2: ExTRI2; PMID 25889446
- IFIT3: ExTRI2 (3 up, 0 down); PMID 31681236, 23804715
- IFITM1: ExTRI2 (7 up, 0 down); PMID 31520792, 34022283, 20847954, 31910882
- IFNA1: ExTRI2 (35 up, 1 down); PMID 22013119, 23431999, 21040977, 24895433, 28376501, 37090696, 2542571, 15858025 and 26 more
- IFNAR2: ExTRI2; PMID 37490192, 12221085
- IFNB1 (interferon beta 1): ExTRI2, CytReg (137 up, 17 down); PMID 15699120, 24656046, 37764935, 22065573, 20610653, 22547704, 10215868, 17513724 and 139 more
- IFNG: ExTRI2 (84 up, 5 down); PMID 31676069, 17408892, 10227974, 34884902, 20643337, 30942429, 9374532, 34147124 and 101 more
- IFNG-AS1: ExTRI2; PMID 25225667
- IFNL1: ExTRI2, CytReg (17 up, 1 down); PMID 17785777, 36189352, 19570999, 22013119, 23150165, 16014923, 25473098, 22072783 and 8 more
- IFNL3 (interferon lambda 3): ExTRI2, CytReg (5 up, 0 down); PMID 17785777, 36189352, 22685015, 24116050, 36448799, 34576716
- IGF1R: ExTRI2 (5 up, 1 down); PMID 18178561, 23416929, 26567220, 29518496, 26837769, 25674239, 32284739, 25520502 and 1 more
- IGF2BP3: ExTRI2; PMID 28465487
- IGFBP2: ExTRI2 (5 up, 0 down); PMID 9990287, 22869145
- IGFBP3 (insulin like growth factor binding protein 3): ExTRI2 (3 up, 1 down); PMID 27766462, 27563882, 31513316
- IGHE: ExTRI2 (10 up, 0 down); PMID 9317131, 10510379, 9712038, 15694375, 8977531, 21875545, 9973418, 10971477 and 2 more
- IGHG3: ExTRI2 (2 up, 0 down); PMID 10878352, 15383579
- IGKV1-27: ExTRI2 (33 up, 8 down); PMID 20478269, 21531730, 17962196, 23041311, 14993282, 11677236, 29099284, 16474161 and 36 more
- IGKV1D-27: ExTRI2; PMID 32501543
- IGKV4-1: ExTRI2 (2 up, 0 down); PMID 10867646, 22042369
- IGLL5: ExTRI2; PMID 16709843
- IGLV2-8: ExTRI2; PMID 20616314
- IHH: ExTRI2; PMID 37256934
- IKBKB: ExTRI2 (22 up, 2 down); PMID 19728335, 23784082, 28815582, 26859364, 19202066, 34702815, 29758494, 35772362 and 25 more
- IKBKE: ExTRI2 (12 up, 2 down); PMID 15047827, 12736252, 22737270, 24812431, 16339277, 30032344, 19723087, 15939554 and 8 more
- IKBKG: ExTRI2 (3 up, 1 down); PMID 37847185, 17041755, 37436447, 32515250, 23622185, 30561520, 25580008, 28515148 and 1 more
- IKZF3: ExTRI2 (2 up, 0 down); PMID 17383641
- IL10 (interleukin 10): ExTRI2 (92 up, 30 down); PMID 30176162, 8704212, 15982733, 19766270, 16835236, 23085400, 16413748, 36463698 and 122 more
- IL11: ExTRI2 (4 up, 0 down); PMID 31299894, 27216153, 35692861, 18093851, 19913506, 12034042, 16143135, 33349663 and 2 more
- IL12A: ExTRI2 (6 up, 0 down); PMID 17196658, 19185846, 15871905, 30508357, 12757742, 17892401, 15652234, 22893703
- IL12B: ExTRI2, CytReg (77 up, 11 down); PMID 19122653, 12820969, 12874241, 9421488, 11006016, 9497375, 11913532, 12429647 and 81 more
- IL13: ExTRI2 (21 up, 2 down); PMID 12208876, 12676792, 12743571, 23564227, 18931077, 17389581, 29489062, 15191916 and 18 more
- IL15: ExTRI2 (30 up, 1 down); PMID 20119859, 17158609, 9601937, 22653339, 15982733, 25907558, 17289161, 9482906 and 17 more
- IL15RA: ExTRI2 (6 up, 0 down); PMID 12023365, 11160322, 20511707, 31078730, 30068596
- IL17A: ExTRI2 (47 up, 5 down); PMID 29499168, 31068940, 22818182, 19641141, 20351038, 17161467, 35183690, 22730546 and 34 more
- IL17C: ExTRI2 (11 up, 0 down); PMID 21628458, 37263138, 29203240, 23892590, 23944933, 36130829, 36865346
- IL17F: ExTRI2 (2 up, 0 down); PMID 28537453, 19170127
- IL17RA: ExTRI2; PMID 21659501
- IL17RB: ExTRI2 (2 up, 0 down); PMID 25340344, 28421819
- IL18: ExTRI2 (40 up, 1 down); PMID 30586414, 27082857, 12684057, 33790996, 17399992, 20630610, 20538003, 15963597 and 30 more
- IL18BP: ExTRI2; PMID 20131228
- IL18R1: ExTRI2; PMID 25475966
- IL18RAP: ExTRI2; PMID 12684057
- IL19: ExTRI2; PMID 33935453
- IL1A: ExTRI2 (68 up, 5 down); PMID 8052854, 31354715, 20035721, 21440540, 8605359, 10402163, 20540695, 18199969 and 74 more
- IL1B: ExTRI2, CytReg, GEREDB, NTNU Curated (633 up, 49 down); PMID 19122653, 19690169, 23791757, 35597525, 8021507, 10963848, 23940760, 25907558 and 713 more
- IL1R1: ExTRI2 (5 up, 0 down); PMID 21787753, 27526865, 19243600, 35262949, 20651334, 31864925, 21734245
- IL1RN: ExTRI2 (12 up, 0 down); PMID 20032313, 31865314, 17316994, 9727052, 12423202, 9185517, 16572457, 11342635 and 6 more
- IL2: ExTRI2 (104 up, 7 down); PMID 12668645, 9680181, 28898075, 7641692, 1604322, 11035116, 7957556, 23079711 and 148 more
- IL20: ExTRI2 (7 up, 0 down); PMID 17255956, 34698806, 33935453, 22745913, 17495961
- IL21: ExTRI2, CytReg (3 up, 1 down); PMID 19617351, 20639489, 24166135
- IL21R: ExTRI2 (3 up, 0 down); PMID 25941940, 26158860
- IL22: ExTRI2 (8 up, 0 down); PMID 28842466, 29980608, 33178223, 35295139, 21055975, 33152913
- IL22RA1: ExTRI2; PMID 21286373
- IL23A: ExTRI2 (59 up, 0 down); PMID 22591694, 25008775, 18054783, 20840651, 17569750, 27563808, 22174449, 29106731 and 36 more
- IL23R: ExTRI2; PMID 29935220
- IL25: ExTRI2 (4 up, 0 down); PMID 34276219, 36674744, 28684329, 35005949
- IL27: ExTRI2 (2 up, 0 down); PMID 21044121, 29358273, 30421605, 19426678
- IL2RA: ExTRI2 (44 up, 2 down); PMID 19064727, 8475098, 11781710, 7905283, 1419905, 16556269, 8152309, 8098618 and 42 more
- IL2RB: ExTRI2 (5 up, 0 down); PMID 7742037, 9642107, 8372429, 15470063, 30068596, 35625673
- IL2RG: ExTRI2 (3 up, 0 down); PMID 37904191, 15470063
- IL3: ExTRI2 (3 up, 0 down); PMID 21831442, 12743571, 26004152
- IL31: ExTRI2 (3 up, 1 down); PMID 24943220, 32197229, 30423602, 30987029
- IL32: ExTRI2, CytReg (22 up, 0 down); PMID 20889550, 21152864, 21481941, 19386602, 25810549, 18239058, 26151454, 17590175 and 8 more
- IL33: ExTRI2 (37 up, 0 down); PMID 29540860, 27060290, 29095435, 37333018, 27703303, 37403020, 30682073, 20405148 and 29 more
- IL34: ExTRI2 (9 up, 0 down); PMID 24970360, 22039170, 31621133, 28886491, 22264405, 21181166, 25896238, 28474064
- IL36G: ExTRI2 (3 up, 0 down); PMID 36040155, 33491092, 37545106
- IL37: ExTRI2 (6 up, 0 down); PMID 25541254, 32104716, 29862305, 30425977, 28322860, 23050001, 28041935
- IL4: ExTRI2 (32 up, 5 down); PMID 15048722, 18395799, 10510379, 16722389, 12516545, 14688382, 15938622, 17425852 and 28 more
- IL4R: ExTRI2; PMID 16337681
- IL5: ExTRI2 (11 up, 2 down); PMID 16722389, 27826963, 23934330, 17040605, 21055975, 11802989, 15039422, 36219746 and 7 more
- IL6: ExTRI2, CytReg (1442 up, 81 down); PMID 23874122, 17692882, 20507572, 17114467, 11431008, 8052854, 1427600, 19805069 and 1499 more
- IL6R: ExTRI2 (3 up, 0 down); PMID 25941940, 25501661, 26330186
- IL6ST: ExTRI2; PMID 15870116, 30586414, 22836752, 20511707
- IL7: ExTRI2 (2 up, 0 down); PMID 31383742, 25550546, 24691500
- IL7R: ExTRI2 (8 up, 0 down); PMID 27821177, 24550492, 24799710, 15722553, 37368952
- IL9: ExTRI2 (20 up, 1 down); PMID 22427656, 11254693, 11058167, 9497375, 28450306, 37196909, 10675275, 9464836 and 10 more
- ILKAP: ExTRI2 (2 up, 0 down); PMID 29808718
- INHBA: ExTRI2 (2 up, 0 down); PMID 25432175, 19369349, 33374641
- INHBB: ExTRI2; PMID 37858201
- INHBE: ExTRI2 (2 up, 0 down); PMID 25432175
- INPP5F: ExTRI2; PMID 26908121
- INPPL1: ExTRI2 (3 up, 0 down); PMID 24924631
- INSR: ExTRI2 (2 up, 0 down); PMID 26567220, 29518496, 23141431
- IRAK1: ExTRI2 (11 up, 3 down); PMID 16385231, 20937840, 22972459, 23794009, 22393448, 24357726, 26281537, 22891274 and 11 more
- IRAK2: ExTRI2 (4 up, 2 down); PMID 20937840, 17039268, 31191251, 19723087, 22685674, 33194960
- IRAK4: ExTRI2; PMID 21644032, 35634951
- IRF1: ExTRI2 (28 up, 1 down); PMID 11739238, 15659797, 27923823, 34248923, 32087218, 12077266, 8065917, 12204966 and 31 more
- IRF2: ExTRI2; PMID 8106512, 16705740, 7507207
- IRF4: ExTRI2 (7 up, 1 down); PMID 25833963, 19064727, 26781452, 19377508, 24704296, 32579940, 16272311, 19581408 and 8 more
- IRF5: ExTRI2; PMID 25227280
- IRF7: ExTRI2 (11 up, 1 down); PMID 11711629, 22653339, 33255528, 34350857, 11877397, 28077651, 15265881, 17468758 and 4 more
- IRF8: ExTRI2; PMID 18316378
- IRF9: ExTRI2; PMID 32373385
- ISG15: ExTRI2 (2 up, 0 down); PMID 31903170, 28018302, 11279141, 14976045, 25919455, 31534044
- ISG20: ExTRI2 (2 up, 0 down); PMID 15064705
- ISYNA1 (inositol-3-phosphate synthase 1): ExTRI2 (73 up, 6 down); PMID 17201169, 24223729, 17261270, 30268890, 22653339, 18164123, 12793014, 30353135 and 85 more
- ITGA2: ExTRI2 (5 up, 0 down); PMID 27009236, 9456329
- ITGA4: ExTRI2 (3 up, 0 down); PMID 20736369, 26034878, 28935990
- ITGAL: ExTRI2; PMID 11781564, 34191232
- ITGAM (integrin subunit alpha M): ExTRI2 (5 up, 0 down); PMID 8566054, 34884889, 15563689, 23646923, 9024987, 23152895, 9566710, 25481858 and 1 more
- ITGAV: ExTRI2 (9 up, 0 down); PMID 22094875, 23047866, 30486830, 20558745, 22042369, 27769864
- ITGB1: ExTRI2 (17 up, 1 down); PMID 30399378, 12517943, 25672477, 25289898, 17038637, 19903458, 24584670, 23883667 and 6 more
- ITGB2: ExTRI2 (2 up, 0 down); PMID 9024987, 36210579
- ITGB3 (integrin subunit beta 3): ExTRI2 (6 up, 0 down); PMID 16293568, 24647813, 16370314, 25979232, 11891271, 35625673, 36446766
- ITGB4: ExTRI2 (2 up, 0 down); PMID 36329801, 30069025
- ITGB5: ExTRI2; PMID 30445996
- ITPR3: ExTRI2 (2 up, 2 down); PMID 30141207, 18032778
- JAG1: ExTRI2 (17 up, 0 down); PMID 10329626, 19393188, 23934482, 34162749, 35589941, 19816565, 18337563, 34187905 and 6 more
- JUN: ExTRI2 (8 up, 1 down); PMID 17310108, 32670264, 24100343, 18307978, 22041583, 10395285, 9637410, 12671299 and 3 more
- JUNB: ExTRI2 (8 up, 0 down); PMID 30425986, 15047827, 14641910, 22252121, 11904151, 23921639, 15226448, 18466468 and 5 more
- JUND: ExTRI2 (2 up, 0 down); PMID 11526502, 15226448
- KAT2B: ExTRI2; PMID 31427736
- KAT6B: ExTRI2; PMID 36639835
- KCNH2: ExTRI2 (3 up, 0 down); PMID 17311278, 25395240
- KCNIP3: ExTRI2 (2 up, 0 down); PMID 28952229
- KCNJ11: ExTRI2 (2 up, 0 down); PMID 29108994
- KCNJ8: ExTRI2; PMID 19959479
- KCNK18: ExTRI2; PMID 34702947
- KCNN4: ExTRI2 (3 up, 0 down); PMID 31690106, 21725609, 24885636
- KCNT2: ExTRI2 (5 up, 0 down); PMID 26100633
- KCTD15: ExTRI2; PMID 34521919
- KDM2B: ExTRI2; PMID 21252908
- KDM6B: ExTRI2 (4 up, 0 down); PMID 29254296, 18650421, 28487543, 22252741, 38055393
- KDR: ExTRI2 (21 up, 4 down); PMID 16899768, 10864920, 10864919, 28793782, 23155052, 37964635, 22367785, 16872509 and 11 more
- KHDRBS1: ExTRI2; PMID 27458801
- KHSRP: ExTRI2; PMID 29728998
- KIRREL2: ExTRI2 (4 up, 0 down); PMID 19703278, 21980157
- KIT: ExTRI2 (5 up, 3 down); PMID 24008320, 32809970, 30825668, 20385359, 38017299, 26587973, 17405917
- KITLG: ExTRI2 (5 up, 3 down); PMID 23861869, 30841931, 14563684, 19197368, 29694505, 14662725
- KLF4: ExTRI2 (5 up, 1 down); PMID 26046794, 28460480, 30419187, 37821650, 30606669
- KLF7: ExTRI2 (3 up, 1 down); PMID 35443706, 37554278
- KLRC1: ExTRI2 (2 up, 0 down); PMID 35246156, 28452850
- KPNA4: ExTRI2; PMID 22622040
- KRAS: ExTRI2; PMID 34046348
- KRT1: ExTRI2; PMID 21068754
- KRT10: ExTRI2 (3 up, 0 down); PMID 20887552, 23528210
- KRT14: ExTRI2; PMID 9495317, 9652737, 26566868
- KRT17 (keratin 17): ExTRI2 (4 up, 1 down); PMID 10979895, 16357169, 9495317, 15608502
- KRT18: ExTRI2; PMID 26280121
- KRT19: ExTRI2; PMID 26566868
- KRT5 (keratin 5): ExTRI2; PMID 32369672
- KRT7: ExTRI2 (3 up, 0 down); PMID 31910722, 37954148, 26566868
- KRT8 (keratin 8): ExTRI2; PMID 26280121
- KRT90P: ExTRI2; PMID 28178273
- KYNU: ExTRI2; PMID 27376248
- L1CAM: ExTRI2; PMID 35473609
- LAMA3: ExTRI2 (2 up, 0 down); PMID 38049664, 31154396
- LAMA5: ExTRI2; PMID 31064120
- LAMB2: ExTRI2; PMID 30597146
- LAMB3: ExTRI2; PMID 37086961
- LAMC1: ExTRI2; PMID 34218518
- LAMC2 (laminin subunit gamma 2): ExTRI2 (2 up, 0 down); PMID 24990076, 27333824, 36070364
- LAMTOR5: ExTRI2 (2 up, 0 down); PMID 22293503
- LBP: ExTRI2 (2 up, 0 down); PMID 23194012
- LCN2: ExTRI2 (62 up, 2 down); PMID 27222093, 29861174, 19951994, 30856602, 24049731, 15536164, 32712458, 21649922 and 40 more
- LCP2: ExTRI2; PMID 10574981
- LDHA: ExTRI2; PMID 30528714, 32647171
- LEF1: ExTRI2 (5 up, 0 down); PMID 17445771, 22436613, 20018240
- LEP: ExTRI2 (10 up, 0 down); PMID 32698160, 29405970, 29018059, 22527934, 19023096, 29806975
- LGALS1: ExTRI2 (5 up, 0 down); PMID 21689853, 19032754, 31269957
- LGALS3: ExTRI2 (24 up, 4 down); PMID 24650367, 10878445, 30402951, 26146960, 36982699, 10429136, 14961764, 25369297 and 10 more
- LGALS3BP (galectin 3 binding protein): ExTRI2 (3 up, 0 down); PMID 19017490, 22447108, 33257747
- LGALS4: ExTRI2; PMID 19110719
- LGALS7: ExTRI2 (2 up, 0 down); PMID 23967302
- LGALS8: ExTRI2; PMID 30597146
- LGALS9: ExTRI2 (2 up, 0 down); PMID 34290225, 30139555
- LGI3: ExTRI2; PMID 31627033, 25648289
- LIF: ExTRI2 (7 up, 0 down); PMID 15358109, 35280694, 37737566, 15341921, 16143135, 10611258, 22894638
- LIMD1: ExTRI2; PMID 29464072
- LIN28A: ExTRI2 (5 up, 0 down); PMID 24499937, 29254143, 26108226, 19878981, 25339690
- LIN28B: ExTRI2 (5 up, 0 down); PMID 29707103, 31762817, 28910332, 22129484, 22348059
- LINC-ROR: ExTRI2; PMID 36155216
- LINC00665: ExTRI2 (5 up, 0 down); PMID 35993712, 32083756
- LINC01410: ExTRI2; PMID 29483646
- LIPE: ExTRI2 (2 up, 0 down); PMID 24219284, 17272828
- LIPG: ExTRI2 (10 up, 1 down); PMID 27430252, 20688330, 25250890, 25577996, 17644777, 12609972, 16177180
- LOX: ExTRI2 (5 up, 3 down); PMID 17201169, 26646068, 28878297, 19583806, 32446381, 19926394
- LOXL2: ExTRI2 (3 up, 0 down); PMID 37737908, 31870772
- LPAR1: ExTRI2; PMID 34685560
- LPL (lipoprotein lipase): ExTRI2 (2 up, 0 down); PMID 20200316, 17644777
- LRG1: ExTRI2; PMID 28358372
- LRP5: ExTRI2; PMID 24479426
- LRRC32: ExTRI2 (2 up, 0 down); PMID 32499651
- LRRC59: ExTRI2; PMID 29351887
- LRWD1: ExTRI2; PMID 23275029, 33913480
- LTA: ExTRI2 (12 up, 0 down); PMID 20181891, 9541585, 2104232, 22354988, 19003818, 30696620, 15955450, 1738191 and 6 more
- LTB: ExTRI2 (5 up, 0 down); PMID 22742857, 15034048, 19003818, 8786306, 22354988, 15910501, 15035852, 22921830
- LTBP2: ExTRI2; PMID 37382472
- LUM: ExTRI2; PMID 16565384
- LY96: ExTRI2 (4 up, 1 down); PMID 19201903, 20092898, 25620076, 15240737
- LYN: ExTRI2; PMID 15501956
- LYPD5: ExTRI2; PMID 27278328
- LYZ (lysozyme): ExTRI2 (3 up, 0 down); PMID 22724024, 23355332
- LZTS2: ExTRI2 (4 up, 1 down); PMID 18242184, 17950943, 20890637
- MACC1 (MET transcriptional regulator MACC1): ExTRI2 (2 up, 0 down); PMID 32670264
- MADCAM1: ExTRI2 (10 up, 0 down); PMID 7724598, 12003644, 19940029, 15483224, 11546645, 21368655
- MAFF: ExTRI2; PMID 33980595
- MAFK: ExTRI2; PMID 25059280
- MAGT1: ExTRI2; PMID 31743516, 22275359
- MALAT1: ExTRI2 (3 up, 0 down); PMID 27434861, 31042084, 30940658, 31639408, 25844669
- MAP1LC3A: ExTRI2 (2 up, 0 down); PMID 25239807, 19646415
- MAP1LC3B: ExTRI2; PMID 27073433
- MAP2K4: ExTRI2; PMID 23554896
- MAP3K11: ExTRI2; PMID 11494144
- MAP3K14 (mitogen-activated protein kinase kinase kinase 14): ExTRI2 (11 up, 0 down); PMID 16223731, 17729113, 33867851, 25963989, 25622756, 16937494, 9928991, 15084608 and 10 more
- MAP3K5: ExTRI2; PMID 34071938
- MAP3K7 (mitogen-activated protein kinase kinase kinase 7): ExTRI2 (11 up, 3 down); PMID 25659581, 36684655, 28912140, 24565101, 26002975, 26747895, 17277159, 32214905 and 7 more
- MAP3K8: ExTRI2 (4 up, 0 down); PMID 24488495
- MAP4K4: ExTRI2; PMID 22242189
- MAPK1: ExTRI2 (7 up, 2 down); PMID 30628717, 29758494, 22174449, 26935541, 19135439, 25337569, 23423712, 29789542 and 2 more
- MAPK15 (mitogen-activated protein kinase 15): ExTRI2; PMID 36425765
- MAPK4 (mitogen-activated protein kinase 4): ExTRI2; PMID 25190507
- MARCKS (myristoylated alanine rich protein kinase C substrate): ExTRI2; PMID 11483670
- MARCKSL1: ExTRI2; PMID 11483670
- MARVELD2: ExTRI2 (2 up, 0 down); PMID 31688605
- MAST3: ExTRI2; PMID 34854396
- MAT2A: ExTRI2 (8 up, 0 down); PMID 30926424, 21247894, 14530285, 26418898, 21406062
- MB: ExTRI2; PMID 27404455
- MBP: ExTRI2; PMID 12175864, 16435391
- MCAM: ExTRI2 (2 up, 0 down); PMID 24767106, 17320204
- MCL1: ExTRI2 (30 up, 3 down); PMID 18761050, 30680482, 27401290, 20454508, 28687276, 29913235, 19065652, 30655851 and 37 more
- MCM2: ExTRI2 (2 up, 0 down); PMID 33109220, 37658445
- MDK: ExTRI2 (3 up, 0 down); PMID 18275606, 35476724
- MDM2: ExTRI2 (6 up, 0 down); PMID 20921405, 34425169, 33425912, 19144715, 19339267, 22614712
- MDM4: ExTRI2; PMID 22338177, 36337050
- MECOM: ExTRI2; PMID 22581859
- MECP2: ExTRI2 (2 up, 0 down); PMID 23123205
- MEFV: ExTRI2; PMID 12147250
- MERTK: ExTRI2 (2 up, 0 down); PMID 31758542, 29530050
- MET: ExTRI2 (3 up, 0 down); PMID 33989707, 12145210, 26108200, 16687076
- METTL14: ExTRI2; PMID 37741915
- MGMT: ExTRI2 (20 up, 6 down); PMID 25460932, 26346978, 17875738, 29705182, 26648123, 29480969, 22675172, 30899372 and 15 more
- MICA: ExTRI2 (2 up, 0 down); PMID 15494508, 22170063, 10852384, 30013574, 25921632, 36754452, 17405908
- MIF: ExTRI2 (23 up, 7 down); PMID 18710704, 19640536, 16210389, 23085580, 28941594, 16002723, 24970391, 15901641 and 10 more
- MIR100: ExTRI2; PMID 33915898
- MIR107: ExTRI2; PMID 37300691
- MIR10B: ExTRI2 (2 up, 0 down); PMID 30844757
- MIR122: ExTRI2 (3 up, 0 down); PMID 33656264, 23126531, 27477940
- MIR125A: ExTRI2 (2 up, 0 down); PMID 30388623, 31593333
- MIR125B1: ExTRI2; PMID 24418602, 20144951
- MIR1269B: ExTRI2 (2 up, 0 down); PMID 27349221
- MIR130A: ExTRI2 (7 up, 1 down); PMID 27040383, 25595716, 24885472, 28800130, 20144951
- MIR132: ExTRI2; PMID 30622031
- MIR140: ExTRI2; PMID 22273691, 37679986
- MIR148A: ExTRI2 (2 up, 0 down); PMID 25971746
- MIR150: ExTRI2 (2 up, 0 down); PMID 32360624, 26935950
- MIR155HG: ExTRI2 (6 up, 0 down); PMID 17173072, 28087411, 24059932, 24769202, 21515911, 12661002
- MIR15B: ExTRI2; PMID 26931521
- MIR17HG (miR-17-92a-1 cluster host gene): ExTRI2 (2 up, 0 down); PMID 23280137, 20144951
- MIR181A1: ExTRI2 (2 up, 0 down); PMID 34483933, 29858071
- MIR182: ExTRI2 (4 up, 0 down); PMID 25906011, 28122586
- MIR186: ExTRI2; PMID 28394356
- MIR204: ExTRI2; PMID 30944169
- MIR210: ExTRI2 (11 up, 0 down); PMID 37047592, 38175202, 24446066, 23579275, 25341039, 27983913
- MIR215: ExTRI2 (3 up, 0 down); PMID 31042008, 34249905
- MIR221: ExTRI2 (7 up, 0 down); PMID 25433287, 22396537, 34382727, 28936555, 25817558, 24931456
- MIR222: ExTRI2 (2 up, 0 down); PMID 22267590, 24931456
- MIR26B: ExTRI2; PMID 26371058
- MIR29A: ExTRI2 (2 up, 1 down); PMID 20564213, 37989415, 20144951
- MIR301A: ExTRI2 (2 up, 0 down); PMID 24035358, 26384137, 21113131
- MIR301B: ExTRI2 (2 up, 0 down); PMID 27670114
- MIR30B: ExTRI2 (3 up, 0 down); PMID 30522932, 24178239, 20144951
- MIR30C1: ExTRI2; PMID 26826240
- MIR31: ExTRI2 (6 up, 1 down); PMID 37178508, 33655578, 29605672, 26138368, 29051494
- MIR3142HG: ExTRI2; PMID 30619270
- MIR3151: ExTRI2; PMID 24736457
- MIR31HG: ExTRI2 (3 up, 0 down); PMID 30180891, 27334046, 31639408
- MIR33A: ExTRI2; PMID 29653102
- MIR34A: ExTRI2 (7 up, 1 down); PMID 22292433, 29516639, 31130368, 29780367, 30718475, 23770291, 22496226, 27235866
- MIR372: ExTRI2; PMID 28298306
- MIR375: ExTRI2 (4 up, 1 down); PMID 29516639, 28119452, 29529473, 31164956
- MIR378A: ExTRI2; PMID 35257359
- MIR425 (microRNA 425): ExTRI2 (7 up, 0 down); PMID 26892417, 24571667, 25154996
- MIR4255 (microRNA 4255): ExTRI2; PMID 31711985
- MIR4286: ExTRI2; PMID 33113427
- MIR429: ExTRI2; PMID 34094673
- MIR433: ExTRI2 (2 up, 0 down); PMID 27449086
- MIR4505: ExTRI2; PMID 29115487
- MIR487A: ExTRI2; PMID 27019625
- MIR489: ExTRI2; PMID 27793842
- MIR494: ExTRI2; PMID 28427186
- MIR503: ExTRI2; PMID 28343379
- MIR505: ExTRI2; PMID 31768526
- MIR577 (microRNA 577): ExTRI2; PMID 30879950
- MIR598: ExTRI2; PMID 29062067
- MIR640: ExTRI2; PMID 31343104
- MIR708: ExTRI2; PMID 25704289
- MIR802: ExTRI2 (2 up, 0 down); PMID 24867318, 30074824
- MIR9-1 (microRNA 9-1): ExTRI2; PMID 21572107, 19289835
- MIR96: ExTRI2; PMID 34743948
- MIR99A: ExTRI2 (2 up, 0 down); PMID 27403035
- MIR99B: ExTRI2 (2 up, 0 down); PMID 33109608
- MIRLET7A1: ExTRI2; PMID 24240124
- MLC1: ExTRI2; PMID 31148579
- MMP1: ExTRI2 (121 up, 7 down); PMID 16210649, 12133815, 22529935, 23775082, 37484321, 11284732, 11023661, 21751149 and 98 more
- MMP10: ExTRI2 (2 up, 1 down); PMID 20064247, 24009192, 37441125
- MMP11: ExTRI2; PMID 28107418
- MMP12: ExTRI2 (12 up, 0 down); PMID 22799384, 25592709, 21440540, 20051654, 24627968, 27377745, 21960547, 23456298 and 4 more
- MMP13: ExTRI2; PMID 32807176
- MMP14: ExTRI2; PMID 20197385
- MMP15: ExTRI2; PMID 27046058
- MMP2: ExTRI2 (181 up, 24 down); PMID 25128652, 24302614, 36329090, 36712528, 25633045, 28323005, 28442889, 33566449 and 188 more
- MMP21: ExTRI2; PMID 37923722
- MMP28: ExTRI2 (2 up, 0 down); PMID 31413946, 10903220
- MMP3: ExTRI2 (71 up, 7 down); PMID 15003528, 19275880, 22529935, 23417988, 24984269, 29274624, 20188714, 25494317 and 67 more
- MMP7: ExTRI2 (10 up, 1 down); PMID 29249801, 31466523, 28333147, 31299935, 18397859, 26116564, 29731961, 26553362 and 3 more
- MMP8: ExTRI2 (14 up, 0 down); PMID 36005758, 31279213, 26848572, 36608565, 28009484, 27050077, 36040233, 29071384 and 6 more
- MMP9: ExTRI2 (969 up, 73 down); PMID 9679762, 9755853, 25174454, 20043135, 35563563, 19783786, 20204677, 36712528 and 874 more
- MMRN1: ExTRI2; PMID 34152691
- MOB1A: ExTRI2; PMID 10409110
- MPO: ExTRI2; PMID 22974663
- MPST: ExTRI2; PMID 28877979
- MS4A1: ExTRI2; PMID 26283682, 32482755
- MSI1: ExTRI2; PMID 33576874
- MSR1: ExTRI2 (4 up, 4 down); PMID 22436638, 28367625, 23939398, 35053345, 17173973
- MSRA: ExTRI2; PMID 33658823
- MST1: ExTRI2; PMID 34318610
- MSTN: ExTRI2 (12 up, 3 down); PMID 24145431, 28928419, 21282204, 19218333, 24454989, 17261282, 34212132, 28556540 and 5 more
- MSX2: ExTRI2 (4 up, 0 down); PMID 20004646, 20440096
- MT1M (metallothionein 1M): ExTRI2; PMID 15638028
- MT2A: ExTRI2; PMID 19540330
- MT3: ExTRI2; PMID 12673201
- MTA1: ExTRI2 (4 up, 1 down); PMID 20010875, 27320813, 20519513, 20022949, 37892177, 31682847

Regulator: RELB (RELB proto-oncogene, NF-kB subunit)
